Regulated entity: TXN
Type: protein
Organism: Homo sapiens
Identifier: P10599
Protein name: Thioredoxin

Curated causal relations that act on it:
hydrogen peroxide (small molecule) up-regulates TXN by chemical activation.
  Evidence (PMID 15556622; Homo sapiens): We show that 10 and 50 microm h2o2 and short-term exposure to shear stress significantly increased trx-1 mrna and protein levels in endothelial cells.

NFE2L2 (Nuclear factor erythroid 2-related factor 2) increases the expression of TXN by transcriptional regulation (indirect).
  Evidence (PMID 18629308; Homo sapiens, HaCaT cell): When overexpressed in HaCaT cells, NRF2 was also directly involved in not only the up-regulation of the detoxification gene thioredoxin but also K16 gene expression.

PPARD (Peroxisome proliferator-activated receptor delta) increases the expression of TXN by transcriptional regulation (indirect).
  Evidence (PMID 18048767; Homo sapiens, HuH-7 cell): Activation of PPAR-delta upregulated the expression of antioxidant genes superoxide dismutase 1, catalase, and thioredoxin and decreased reactive oxygen species production in ECs.